Organism: Vibrio shilonii AK1
Source: RegPrecise 3
Regulator type: Transcription factor
Regulation mode: repressor (activator)
Size: 9 genes in 7 operons
Method: comparative genomics reconstruction; positions are relative to the first gene's start codon

Regulated operons:
- fadI-fadJ. Site: CTGTGGTCAGACCTCTT at -31 (score 5.2). Genes: fadI (VSAK1_03244): 3-ketoacyl-CoA thiolase (EC 2.3.1.16); fadJ (VSAK1_03249): Enoyl-CoA hydratase (EC 4.2.1.17).
- fadL. Site: TACTGGTCAGATTTCTA at -115 (score 4.8). Genes: fadL (VSAK1_03229): Long-chain fatty acid transport protein.
- fadH. Site: TTCTGGTCAGACCACAA at -43 (score 5.4). Genes: fadH (VSAK1_03494): 2,4-dienoyl-CoA reductase [NADPH] (EC 1.3.1.34).
- VC2105. Site: AACACGTCTGACCAGTT at -52 (score 4.7). Genes: VC2105 (VSAK1_10623): Thioesterase/thiol ester dehydrase-isomerase.
- fadE2. Site: TACTGGTACGACCTCTT at -83 (score 4.8). Genes: fadE2 (VSAK1_07334): Acyl-CoA dehydrogenase, short-chain specific (EC 1.3.99.2).
- plsB. Site: AAAAGGTAAGACCAGTT at -132 (score 4.7). Genes: plsB (VSAK1_12467): Glycerol-3-phosphate acyltransferase (EC 2.3.1.15).
- fadB-fadA. Site: AACTGGTCTAACCAGAA at -76 (score 5.1). Genes: fadB (VSAK1_12702): Enoyl-CoA hydratase (EC 4.2.1.17); fadA (VSAK1_12697): 3-ketoacyl-CoA thiolase (EC 2.3.1.16).

Regulon: FadR regulon
Biological process: Fatty acid degradation
Effector: Palmitoyl-CoA; Oleoyl-CoA
Regulator family: GntR/Others
Regulator locus tag: VSAK1_03434
Regulog: FadR - Vibrionales
